Candidate Homo sapiens genes, from OCR of the figure and alias matching: ENDOG, BAD, BAX, CCNC

Caption: Possible molecular mechanisms of bromelain’s anti-tumor activity are realized at 3 levels of cellular metabolism. In vitro and in vivo studies have shown that bromelain inhibits the proliferation of cancer cells primarily by I) modulating the expression of genes crucial for cell differentiation and proliferation (MAPK signaling pathway, Akt, Cox-2, NF-κB), II) induction of cell death by apoptosis/autophagy, and III) blocking the cell cycle by inhibiting cyclins which are necessary for this process.
Paper: Beneficial Properties of Bromelain. Pawel Hikisz, et al. Nutrients. 2021 Dec;13(12):4313. PMC8709142, F1
Pathway figure: Beneficial Properties of Bromelain
